# L-Arabitol
KEGG compound C00532
Also called: L-Arabinol; L-Arabinitol; L-Lyxitol

[Properties]
- Formula: C5H12O5
- Exact mass: 152.0685
- Mol weight: 152.15

[Reactions]
- L-Arabitol + NAD+ <=> L-Arabinose + NADH + H+ (R01758, EC 1.1.1.21, 1.1.1.-)
- L-Arabitol + NADP+ <=> L-Arabinose + NADPH + H+ (R01759, EC 1.1.1.21, 1.1.1.-)
- L-Arabitol + NAD+ <=> L-Xylulose + NADH + H+ (R01903, EC 1.1.1.12)
- L-Arabitol + NAD+ <=> L-Ribulose + NADH + H+ (R02441, EC 1.1.1.13)

[Pathways]
- Pentose and glucuronate interconversions (map00040)
- Metabolic pathways (map01100)

[Comment]
- D-Arabitol

[Cross-references]
- CAS: 7643-75-6
- PubChem: 3814
- ChEBI: 18403
- PDB-CCD: SST[PDBj]
- J-GLOBAL: J8.955I
